# RLF (RLF zinc finger)

Organism: Homo sapiens
Source: CollecTRI
Content: signed transcription factor to target gene interactions collected from curated and text-mined resources

Activated targets (1):
- FOS (Fos proto-oncogene, AP-1 transcription factor subunit): ExTRI, NTNU curated; PMID 9362489

Targets with no sign in the literature, counted as activated by default (4):
- MYL2 (myosin light chain 2): ExTRI; PMID 11847222
- NPPA (natriuretic peptide A): ExTRI; PMID 11847222
- RLF (RLF zinc finger): ExTRI; PMID 11861512, 7970711
- SF1 (splicing factor 1): ExTRI; PMID 11861512
